Data on one enzyme class from the literature (BRENDA)
Reaction: adenine34 in tRNA + H2O = hypoxanthine34 in tRNA + NH3
Natural substrates and products in Trypanosoma brucei: adenine34 in tRNAVal + H2O -> hypoxanthine34 in tRNAVal + NH3 [Spears 2011]; adenine34 in tRNAThr(AGU) + H2O -> hypoxanthine34 in tRNAThr(IGU) + NH3 [Rubio 2007]
Substrates and products in Trypanosoma brucei: adenine34 in tRNAThr(AGU) + H2O -> hypoxanthine34 in tRNAThr(IGU) + NH3 [Rubio 2007]; adenine34 in tRNAThr(AGU) + H2O in vitro, this enzyme can mediate A-to-I editing of tRNA and C-to-U deamination of ssDNA; products: hypoxanthine34 in tRNAThr(IGU) + NH3 [Rubio 2007]; adenine34 in tRNAVal + H2O -> hypoxanthine34 in tRNAVal + NH3 [Ragone 2011]
Metals and ions in Trypanosoma brucei: Zn2+ (wild type enzyme coordinates two Zn2+ per heterodimer. Mutation of one of the key Zn2+-coordinating cysteines in TbADAT2 yields a functional enzyme with a single bound zinc) [Spears 2011]
KM in Trypanosoma brucei: 0.00075 mM for adenine34 in tRNAVal (27°C, pH 8.0, wild-type enzyme) [Spears 2011, Ragone 2011]; 0.0015 mM for adenine34 in tRNAVal (27°C, pH 8.0, mutant enzyme C136A, mutation in subunit ADAT2) [Spears 2011]; 0.0021 mM for adenine34 in tRNAVal (27°C, pH 8.0, mutant enzyme V254T, mutation in subunit ADAT2) [Spears 2011]; 0.0028 mM for adenine34 in tRNAVal (27°C, pH 8.0, mutant enzyme V254L, mutation in subunit ADAT3) [Spears 2011]; 0.00076 mM for adenine34 in tRNAVal (27°C, pH 8.0, mutant enzyme C-terDELTA5, mutation in subunit ADAT2) [Ragone 2011]; 0.002 mM for adenine34 in tRNAVal (27°C, pH 8.0, mutant enzyme R218A) [Ragone 2011]; 0.0025 mM for adenine34 in tRNAVal (27°C, pH 8.0, mutant enzyme R217A) [Ragone 2011]; 0.0028 mM for adenine34 in tRNAVal (27°C, pH 8.0, mutant enzyme R219A) [Ragone 2011]; 0.003 mM for adenine34 in tRNAVal (27°C, pH 8.0, mutant enzyme K216A) [Ragone 2011]
kcat in Trypanosoma brucei: 0.00083 s-1 for adenine34 in tRNAVal (27°C, pH 8.0, mutant enzyme C136A, mutation in subunit ADAT2) [Spears 2011]; 0.00083 s-1 for adenine34 in tRNAVal (27°C, pH 8.0, mutant enzyme V254L, mutation in subunit ADAT3) [Spears 2011]; 0.0018 s-1 for adenine34 in tRNAVal (27°C, pH 8.0, mutant enzyme V254T, mutation in subunit ADAT2) [Spears 2011]; 0.0032 s-1 for adenine34 in tRNAVal (27°C, pH 8.0, wild-type enzyme) [Spears 2011, Ragone 2011]; 0.0015 s-1 for adenine34 in tRNAVal (27°C, pH 8.0, mutant enzyme R217A) [Ragone 2011]; 0.0017 s-1 for adenine34 in tRNAVal (27°C, pH 8.0, mutant enzyme K216A) [Ragone 2011]; 0.002 s-1 for adenine34 in tRNAVal (27°C, pH 8.0, mutant enzyme R218A) [Ragone 2011]; 0.0022 s-1 for adenine34 in tRNAVal (27°C, pH 8.0, mutant enzyme R219A) [Ragone 2011]; 0.0023 s-1 for adenine34 in tRNAVal (27°C, pH 8.0, mutant enzyme C-terDELTA5, mutation in subunit ADAT2) [Ragone 2011]
kcat/KM in Trypanosoma brucei: 0.3 mM-1 s-1 for adenine34 in tRNAVal (27°C, pH 8.0, mutant enzyme V254L, mutation in subunit ADAT3) [Spears 2011]; 0.55 mM-1 s-1 for adenine34 in tRNAVal (27°C, pH 8.0, mutant enzyme C136A, mutation in subunit ADAT2) [Spears 2011]; 0.86 mM-1 s-1 for adenine34 in tRNAVal (27°C, pH 8.0, mutant enzyme V254T, mutation in subunit ADAT2) [Spears 2011]; 4.3 mM-1 s-1 for adenine34 in tRNAVal (27°C, pH 8.0, wild-type enzyme) [Spears 2011]; 0.57 mM-1 s-1 for adenine34 in tRNAVal (27°C, pH 8.0, mutant enzyme K216A) [Ragone 2011]; 0.59 mM-1 s-1 for adenine34 in tRNAVal (27°C, pH 8.0, mutant enzyme R217A) [Ragone 2011]; 0.79 mM-1 s-1 for adenine34 in tRNAVal (27°C, pH 8.0, mutant enzyme R219A) [Ragone 2011]; 1 mM-1 s-1 for adenine34 in tRNAVal (27°C, pH 8.0, mutant enzyme R218A) [Ragone 2011]; 3.03 mM-1 s-1 for adenine34 in tRNAVal (27°C, pH 8.0, mutant enzyme C-terDELTA5, mutation in subunit ADAT2) [Ragone 2011]; 4.27 mM-1 s-1 for adenine34 in tRNAVal (27°C, pH 8.0, wild-type enzyme) [Ragone 2011]
Variants in Trypanosoma brucei: C136A (kcat/Km is 13% of the wild-type value, mutation in subunit ADAT2) [Spears 2011]; C136A/ADAT3 C291A (inactive mutant enzyme, mutation in subunit ADAT2) [Spears 2011]; C139A (inactive mutant enzyme, mutation in subunit ADAT2) [Spears 2011]; C291A (inactive mutant enzyme, mutation in subunit ADAT3) [Spears 2011]; C294A (inactive mutant enzyme, mutation in subunit ADAT3) [Spears 2011]; E92A (inactive mutant enzyme, mutation in subunit ADAT2) [Spears 2011]; H252A (inactive mutant enzyme, mutation in subunit ADAT3) [Spears 2011]; H90A (inactive mutant enzyme, mutation in subunit ADAT2) [Spears 2011]; V254E (inactive mutant enzyme, mutation in subunit ADAT3) [Spears 2011]; V254L (kcat/Km is 7% of the wild-type value, mutation in subunit ADAT3) [Spears 2011]; V254T (kcat/Km is 20% of the wild-type value, mutation in subunit ADAT3) [Spears 2011]; C-terDELTA10 (mutation in subunit ADAT2, inactive mutant enzyme) [Ragone 2011]; C-terDELTA5 (mutation in subunit ADAT2, kcat/Km is 72% compared to the wild-type value) [Ragone 2011]; E92A (mutation in subunit ADAT2, inactive mutant enzyme) [Ragone 2011]; E92A/K216A/R217A/K218A/R219A (inactive mutant enzyme) [Ragone 2011]; K216A (mutation in subunit ADAT2, kcat/Km is 12% compared to the wild-type value) [Ragone 2011]; K218A (mutation in subunit ADAT2, kcat/Km is 24% compared to the wild-type value) [Ragone 2011]; deletion of the last 10 amino acids at the C terminus of TbADAT2 abolishes tRNA binding. In addition, single alanine replacements of a string of positively charged amino acids (KRKRK) lead to binding defects that correlate with losses in enzyme activity [Ragone 2011]; R217A (mutation in subunit ADAT2, kcat/Km is 16% compared to the wild-type value) [Ragone 2011]; R219A (mutation in subunit ADAT2, kcat/Km is 20% compared to the wild-type value) [Ragone 2011]
pH optimum in Trypanosoma brucei: 8 (assay at) [Spears 2011, Ragone 2011]
Temperature optimum in Trypanosoma brucei: 27 °C (assay at) [Spears 2011, Ragone 2011]
Natural substrates and products in Saccharomyces cerevisiae: adenine34 in tRNAArg + H2O -> hypoxanthine34 in tRNAArg + NH3 [Elias 2005]; adenine34 in tRNA + H2O -> hypoxanthine34 in tRNA + NH3 (enzyme accounts for the presence of inosine 34 in all seven cytoplasmic A34-containing precursor tRNAs in yeast) [Auxilien 1996]; adenine34 in tRNA + H2O -> hypoxanthine34 in tRNA + NH3 [Gerber 1999]
Substrates and products in Saccharomyces cerevisiae: adenine34 in tRNAArg + H2O -> hypoxanthine34 in tRNAArg + NH3 (Escherichia coli tRNAArg2. A critical role in tRNA substrate recognition is proposed for the conserved FFxxxR motif at the C-terminus (unique to tadA)) [Elias 2005]; adenine34 in tRNA + H2O -> hypoxanthine34 in tRNA + NH3 (the efficacy of adenosine 34 to inosine 34 conversion depends on the nucleotide sequence of the anticodon loop and its proximal stem, the best tRNA substrates being those with a purine at position 35. The enzyme accounts for the presence of inosine 34 in all seven cytoplasmic A34-containing precursor tRNAs in yeast) [Auxilien 1996]; adenine34 in tRNAAla(AGC) + H2O -> hypoxanthine34 in tRNAAla(IGC) + NH3 [Auxilien 1996]; adenine34 in tRNASer(AGA) + H2O -> hypoxanthine34 in tRNASer(IGA) + NH3 [Auxilien 1996]
Metals and ions in Saccharomyces cerevisiae: Mg2+ (optimum concentration2-5 mM, the enzyme does not require any cofactor, except magnesium ions, to deaminate adenosine 34 efficiently in tRNA. The dependence of the enzymatic reaction on magnesium ions probably reflects the need for a correct tRNA architecture) [Auxilien 1996]
Inhibitors (-) in Saccharomyces cerevisiae: 1,10-phenanthroline (5 mM abolishes activity up to 70%) [Auxilien 1996]; 4,7-phenanthroline (5 mM abolishes activity up to 70%) [Auxilien 1996]; no inhibition by 2'-(8R)-deoxycoformycin up to 12 mM [Auxilien 1996]
KM in Saccharomyces cerevisiae: 0.0000023 mM for adenine34 in tRNASer(AGA) (pH and temperature not specified in the publication) [Auxilien 1996]
Variants in Saccharomyces cerevisiae: E56A (mutation in subunit Tad2, mutant enzyme has no deaminase activity in vitro) [Gerber 1999]
Subunits in Saccharomyces cerevisiae: homodimer [Elias 2005]; dimer (the heterodimeric enzyme consists of two sequence-related subunits (Tad2p/ADAT2 and Tad3p/ADAT3), both of which contain cytidine deaminase motifs) [Gerber 1999]
Molecular weight in Saccharomyces cerevisiae: 75000 Da (gel filtration) [Auxilien 1996]
pH optimum in Saccharomyces cerevisiae: 6 (assay at) [Elias 2005]
Temperature optimum in Saccharomyces cerevisiae: 37 °C (assay at) [Elias 2005]
Cloning in Saccharomyces cerevisiae: overexpression in Escherichia coli [Elias 2005]
Purification in Saccharomyces cerevisiae: partial [Auxilien 1996]
Natural substrates and products in Escherichia coli: adenine34 in tRNAArg + H2O -> hypoxanthine34 in tRNAArg + NH3 [Elias 2005, Su 2011]; adenine34 in tRNAArg + H2O -> hypoxanthine34 in tRNAArg + NH3 (the enzyme catalyzes the site-specific inosine formation at the wobble position (position 34) of tRNAArg2, the only tRNA having this modification in prokaryotes. tadA is an essential gene in Escherichiy coli) [Wolf 2002]
Substrates and products in Escherichia coli: adenine34 in tRNAArg + H2O -> hypoxanthine34 in tRNAArg + NH3 (kinetic isotope effects and quantum molecular modeling are applied to solve the transition state structure of the enzyme. The key events of the tRNA editing process are facilitated by the enzyme-promoted base flip and the Glu70-mediated proton shuttle) [Luo 2008]; adenine34 in tRNAArg + H2O -> hypoxanthine34 in tRNAArg + NH3 (Escherichia coli tRNAArg2. A critical role in tRNA substrate recognition is proposed for the conserved FFxxxR motif at the C-terminus (unique to tadA)) [Elias 2005]; adenine34 in tRNAArg + H2O -> hypoxanthine34 in tRNAArg + NH3 (the enzyme catalyzes the site-specific inosine formation at the wobble position (position 34) of tRNAArg2, the only tRNA having this modification in prokaryotes. With the exception of yeast tRNAArg, no other eukaryotic tRNA substrates are found to be modified by tadA. An artificial yeast tRNAAsp, which carries the anticodon loop of yeast tRNAArg, is bound and modified by tadA. A tRNAArg2 minisubstrate containing the anticodon stem and loop is sufficient for specific deamination by tadA. Nucleotides at positions 33-36 are sufficient for inosine formation in mutant Arg2 minisubstrates. The anticodon is thus a major determinant for tadA substrate specificity) [Wolf 2002]
Function in Escherichia coli: malfunction (disruption of the wild-type chromosomal copy of tadA results in viable Escherichia coli only when an additional plasmid-borne tadA gene is also present. TadA is essential for viability of eubacterial organisms) [Wolf 2002]
Variants in Escherichia coli: D64E (D64E abolishes the enzymatic activity of tadA in vitro, it does not detectably affect its activity in cells) [Wolf 2002]
Subunits in Escherichia coli: homodimer [Elias 2005]; homodimer (2 * 18718, can form a homodimer in vitro, it is not proved that it is active as a homodimer in vitro, calculated from sequence) [Wolf 2002]
Molecular weight in Escherichia coli: 18718 Da (2 * 18718, can form a homodimer in vitro, it is not proved that it is active as a homodimer in vitro, calculated from sequence) [Wolf 2002]
pH optimum in Escherichia coli: 6 (assay at) [Elias 2005]
Temperature optimum in Escherichia coli: 37 °C (assay at) [Elias 2005]
Cloning in Escherichia coli: overexpression in Escherichi coli [Elias 2005]; expression in Escherichia coli [Wolf 2002]
Natural substrates and products in Agrobacterium tumefaciens: adenine34 in tRNAArg + H2O -> hypoxanthine34 in tRNAArg + NH3 [Elias 2005, Su 2011]
Substrates and products in Agrobacterium tumefaciens: adenine34 in tRNAArg + H2O -> hypoxanthine34 in tRNAArg + NH3 (Escherichia coli tRNAArg2. A critical role in tRNA substrate recognition is proposed for the conserved FFxxxR motif at the C-terminus (unique to tadA)) [Elias 2005]
Metals and ions in Agrobacterium tumefaciens: Zn2+ (the active site contains a zinc ion, which is coordinated by three strictly conserved amino acids, His53, Cys83, and Cys86) [Elias 2005]
Variants in Agrobacterium tumefaciens: F144A (mutations results in a reduction in enzymatic activity of about 800-fold) [Elias 2005]; F145A (inactive mutant enzyme) [Elias 2005]; R149A (mutations results in a reduction in enzymatic activity of about 800-fold) [Elias 2005]; R94A (mutation substantially 220fold reduces the enzymatic activity) [Elias 2005]
Subunits in Agrobacterium tumefaciens: homodimer [Elias 2005]
pH optimum in Agrobacterium tumefaciens: 6 (assay at) [Elias 2005]
Temperature optimum in Agrobacterium tumefaciens: 37 °C (assay at) [Elias 2005]
Crystal structure in Agrobacterium tumefaciens: tadA missing the last eight amino acids at the C-terminus is produced high-quality crystals, and the structure is determined at 1.6 A resolution, hanging drop vapor diffusion method [Elias 2005]
Cloning in Agrobacterium tumefaciens: overexpression in Escherichia coli [Elias 2005]
Natural substrates and products in Aquifex aeolicus: adenine34 in tRNAArg2 + H2O -> hypoxanthine34 in tRNAArg2 + NH3 (the bacterial tRNA adenosine deaminase generates inosine by deaminating the adenosine residue at the wobble position of tRNAArg-2. This modification is essential for the decoding system) [Kuratani 2005]; adenine34 in tRNAArg + H2O -> hypoxanthine34 in tRNAArg + NH3 [Elias 2005, Su 2011]
Substrates and products in Aquifex aeolicus: adenine34 in tRNAArg2 + H2O -> hypoxanthine34 in tRNAArg2 + NH3 [Kuratani 2005]; adenine34 in tRNAArg + H2O -> hypoxanthine34 in tRNAArg + NH3 (Escherichia coli tRNAArg2. A critical role in tRNA substrate recognition is proposed for the conserved FFxxxR motif at the C-terminus (unique to tadA)) [Elias 2005]
Metals and ions in Aquifex aeolicus: Zn2+ (TadA contains endogenous Zn2+ ions. Zn2+ is tetrahedrally coordinated by His52, Cys82, Cys85, and a water) [Kuratani 2005]
Subunits in Aquifex aeolicus: dimer [Kuratani 2005]; homodimer [Elias 2005]
pH optimum in Aquifex aeolicus: 6 (assay at) [Elias 2005]
Temperature optimum in Aquifex aeolicus: 37 °C (assay at) [Elias 2005]
Crystal structure in Aquifex aeolicus: hanging drop vapor diffusion method, 1.8 A resolution. The large cavity formed around the catalytic site with the zinc ion seems to be important for accommodating the anticodon loop stem of tRNAArg-2 [Kuratani 2005]
Cloning in Aquifex aeolicus: overexpression in Escherichi coli [Elias 2005]
Natural substrates and products in Arabidopsis thaliana: adenine34 in tRNAArg + H2O -> hypoxanthine34 in tRNAArg + NH3 (the chloroplast tRNA editing protein is specifically required for deamination of chloroplast (cp)-tRNAArg(ACG) to cp-tRNAArg(ICG)) [Delannoy 2009]; adenine34 in tRNAArg + H2O -> hypoxanthine34 in tRNAArg + NH3 [Karcher 2009]
Substrates and products in Arabidopsis thaliana: adenine34 in tRNAArg + H2O -> hypoxanthine34 in tRNAArg + NH3 (complementation studies show that the C-terminal domain is sufficient for cognate tRNA deamination both in vitro and in planta. TADA is exclusively involved in editing of the prokaryote-type cp-tRNAArg(ACG). No editing of cytosolic tRNAAla(AGC), tRNAVal(AAC), and tRNAThr(AGU). TADA is also not involved in editing of nucleotide A37 of tRNAAla(AGC)) [Delannoy 2009]
Function in Arabidopsis thaliana: malfunction (disruption of TADA has profound effects on chloroplast translation efficiency, leading to reduced yields of chloroplast-encoded proteins and impaired photosynthetic function) [Delannoy 2009]; malfunction (suppression of AtTadA gene expression in transgenic Arabidopsis plants by RNAi results in reduced adenosine to inosine editing in the chloroplast tRNA-Arg(ACG)) [Karcher 2009]
Localisation in Arabidopsis thaliana: chloroplast [Delannoy 2009, Karcher 2009]
Cloning in Arabidopsis thaliana: the C-terminal domain of Arabidopsis TADA (DN-TADA) is expressed in Escherichia coli fused to an N-terminal His tag [Delannoy 2009]; expression in Escherichia coli [Karcher 2009]
Natural substrates and products in Streptococcus pyogenes: adenine34 in tRNAArg + H2O -> hypoxanthine34 in tRNAArg + NH3 [Su 2011]
Subunits in Streptococcus pyogenes: homodimer (crystallographic data) [Lee 2007]
Crystal structure in Streptococcus pyogenes: crystallization at 22°C by the sitting-drop method, in the presence of Zn2+ ion using ammonium sulfate as a precipitant. Flash-cooled crystals diffract to 2.0 A using 30% (v/v) glycerol as a cryoprotectant, crystal belongs to the tetragonal space group P4(2)2(1)2 [Ku 2005]; crystal structure determined at 2.0 A resolution by multiwavelength anomalous dispersion using bound Zn2+ [Lee 2007]
Cloning in Streptococcus pyogenes: overexpressed in Escherichia coli [Ku 2005]
Natural substrates and products in Saccharomyces cerevisiae ATCC 204508: adenine34 in tRNAArg + H2O -> hypoxanthine34 in tRNAArg + NH3 [Elias 2005]; adenine34 in tRNA + H2O -> hypoxanthine34 in tRNA + NH3 (enzyme accounts for the presence of inosine 34 in all seven cytoplasmic A34-containing precursor tRNAs in yeast) [Auxilien 1996]; adenine34 in tRNA + H2O -> hypoxanthine34 in tRNA + NH3 [Gerber 1999]
Substrates and products in Saccharomyces cerevisiae ATCC 204508: adenine34 in tRNAArg + H2O -> hypoxanthine34 in tRNAArg + NH3 (Escherichia coli tRNAArg2. A critical role in tRNA substrate recognition is proposed for the conserved FFxxxR motif at the C-terminus (unique to tadA)) [Elias 2005]; adenine34 in tRNA + H2O -> hypoxanthine34 in tRNA + NH3 (the efficacy of adenosine 34 to inosine 34 conversion depends on the nucleotide sequence of the anticodon loop and its proximal stem, the best tRNA substrates being those with a purine at position 35. The enzyme accounts for the presence of inosine 34 in all seven cytoplasmic A34-containing precursor tRNAs in yeast) [Auxilien 1996]; adenine34 in tRNAAla(AGC) + H2O -> hypoxanthine34 in tRNAAla(IGC) + NH3 [Auxilien 1996]; adenine34 in tRNASer(AGA) + H2O -> hypoxanthine34 in tRNASer(IGA) + NH3 [Auxilien 1996]
Metals and ions in Staphylococcus aureus: Zn2+ (the active site contains a zinc ion coordinated to His53, Cys83 and Cys86) [Losey 2006]
Crystal structure in Staphylococcus aureus: structure determination to 2.0 A of Staphylococcus aureus TadA bound to the anticodon stem-loop of tRNA(Arg2) bearing nebularine, a non-hydrolyzable adenosine analog, at the wobble position [Losey 2006]
Cloning in Staphylococcus aureus: N-terminally His6-tagged protein is expressed in Escherichia coli [Losey 2006]
Function in Schizosaccharomyces pombe: physiological function (the wobble inosine tRNA modification is essential for cell cycle progression in the G1/S and G2/M transitions in fission yeast) [Tsutsumi 2007]

Enzyme: EC 3.5.4.33: tRNA(adenine34) deaminase.
Class: Hydrolases > Acting on carbon-nitrogen bonds, other than peptide bonds > In cyclic amidines
Synonyms: ADAT2-ADAT3 complex, ADAT2/3, adenosine-to-inosine tRNA-editing enzyme, AtTadA, spTAD, spTadA, TadA, tadA protein, tadA/ecADAT2, tRNA A:34 deaminase, tRNA adenosine deaminase arginine, tRNA:A34 deaminase, tRNA:adenosine 34 deaminase
Protein in Trypanosoma brucei: studied in [Spears 2011, Rubio 2007, Ragone 2011]
Names used in Trypanosoma brucei: ADAT2/3 [Spears 2011]; adenosine-to-inosine tRNA-editing enzyme [Rubio 2007]
Protein in Saccharomyces cerevisiae: TAD2 (P47058), TAD3 (Q9URQ3) (P47058: TAD2 and Q9URQ3: TAD3) [Elias 2005, Auxilien 1996, Gerber 1999]
Names used in Saccharomyces cerevisiae: ADAT2-ADAT3 complex [Elias 2005]; tRNA:A34 deaminase [Elias 2005]; tRNA:adenosine 34 deaminase [Auxilien 1996]
Protein in Escherichia coli: studied in [Luo 2008, Elias 2005, Su 2011]; tadA (P68398) [Wolf 2002]
Names used in Escherichia coli: TadA [Luo 2008, Su 2011, Wolf 2002]; tadA protein [Elias 2005]; tRNA:A34 deaminase [Elias 2005]; tadA/ecADAT2 [Wolf 2002]
Protein in Agrobacterium tumefaciens: tadA (A9CK16) [Elias 2005]; studied in [Su 2011]
Names used in Agrobacterium tumefaciens: tadA protein [Elias 2005]; tRNA:A34 deaminase [Elias 2005]; TadA [Su 2011]
Protein in Aquifex aeolicus: tadA (O67050) [Kuratani 2005]; studied in [Elias 2005, Su 2011]
Names used in Aquifex aeolicus: TadA [Kuratani 2005, Su 2011]; tadA protein [Elias 2005]; tRNA:A34 deaminase [Elias 2005]
Protein in Arabidopsis thaliana: TADA (Q9S7I0) [Delannoy 2009, Karcher 2009]
Names used in Arabidopsis thaliana: TadA [Delannoy 2009]; tRNA adenosine deaminase arginine [Delannoy 2009]; AtTadA [Karcher 2009]
Protein in Streptococcus pyogenes: tadA (Q5XE14) [Ku 2005, Lee 2007]; studied in [Su 2011]
Names used in Streptococcus pyogenes: spTAD [Ku 2005]; TadA [Su 2011]; spTadA [Lee 2007]
Protein in Saccharomyces cerevisiae ATCC 204508: TAD2 (P47058), TAD3 (Q9URQ3) (P47058: TAD2 and Q9URQ3: TAD3) [Elias 2005, Auxilien 1996, Gerber 1999]
Protein in Staphylococcus aureus: tadA (Q99W51) [Losey 2006]
Names used in Staphylococcus aureus: TadA [Losey 2006]
Protein in Schizosaccharomyces pombe: studied in [Tsutsumi 2007]
Names used in Schizosaccharomyces pombe: tRNA A:34 deaminase [Tsutsumi 2007]
Protein in Streptococcus pyogenes ATCC BAA-946: tadA (Q5XE14) [Ku 2005]

References:
[Kuratani 2005] Kuratani, M.; Ishii, R.; Bessho, Y.; Fukunaga, R.; Sengoku, T.; Shirouzu, M.; Sekine, S.; Yokoyama, S. Crystal structure of tRNA adenosine deaminase (TadA) from Aquifex aeolicus (2005), J. Biol. Chem., 280, 16002-16008.
[Losey 2006] Losey, H.C.; Ruthenburg, A.J.; Verdine, G.L. Crystal structure of Staphylococcus aureus tRNA adenosine deaminase TadA in complex with RNA (2006), Nat. Struct. Mol. Biol., 13, 153-159.
[Luo 2008] Luo, M.; Schramm, V.L. Transition state structure of E. coli tRNA-specific adenosine deaminase (2008), J. Am. Chem. Soc., 130, 2649-2655.
[Delannoy 2009] Delannoy, E.; Le Ret, M.; Faivre-Nitschke, E.; Estavillo, G.M.; Bergdoll, M.; Taylor, N.L.; Pogson, B.J.; Small, I.; Imbault, P.; Gualberto, J.M. Arabidopsis tRNA adenosine deaminase arginine edits the wobble nucleotide of chloroplast tRNAArg(ACG) and is essential for efficient chloroplast translation (2009), Plant Cell, 21, 2058-2071.
[Ku 2005] Ku, M.J.; Lee, W.H.; Nam, K.H.; Rhee, K.H.; Lee, K.S.; Kim, E.E.; Yu, M.H.; Hwang, K.Y. Crystallization and preliminary X-ray crystallographic analysis of the tRNA-specific adenosine deaminase from Streptococcus pyogenes (2005), Acta Crystallogr. Sect. F, 61, 375-357.
[Elias 2005] Elias, Y.; Huang, R.H. Biochemical and structural studies of A-to-I editing by tRNA:A34 deaminases at the wobble position of transfer RNA (2005), Biochemistry, 44, 12057-12065.
[Su 2011] Su, A.A.; Randau, L. A-to-I and C-to-U editing within transfer RNAs (2011), Biochemistry, 76, 932-937.
[Wolf 2002] Wolf, J.; Gerber, A.P.; Keller, W. tadA, an essential tRNA-specific adenosine deaminase from Escherichia coli (2002), EMBO J., 21, 3841-3851.
[Tsutsumi 2007] Tsutsumi, S.; Sugiura, R.; Ma, Y.; Tokuoka, H.; Ohta, K.; Ohte, R.; Noma, A.; Suzuki, T.; Kuno, T. Wobble inosine tRNA modification is essential to cell cycle progression in G(1)/S and G(2)/M transitions in fission yeast (2007), J. Biol. Chem., 282, 33459-33465.
[Spears 2011] Spears, J.L.; Rubio, M.A.; Gaston, K.W.; Wywial, E.; Strikoudis, A.; Bujnicki, J.M.; Papavasiliou, F.N.; Alfonzo, J.D. A single zinc ion is sufficient for an active Trypanosoma brucei tRNA editing deaminase (2011), J. Biol. Chem., 286, 20366-20374.
[Auxilien 1996] Auxilien, S.; Crain, P.F.; Trewyn, R.W.; Grosjean, H. Mechanism, specificity and general properties of the yeast enzyme catalysing the formation of inosine 34 in the anticodon of transfer RNA (1996), J. Mol. Biol., 262, 437-458.
[Rubio 2007] Rubio, M.A.; Pastar, I.; Gaston, K.W.; Ragone, F.L.; Janzen, C.J.; Cross, G.A.; Papavasiliou, F.N.; Alfonzo, J.D. An adenosine-to-inosine tRNA-editing enzyme that can perform C-to-U deamination of DNA (2007), Proc. Natl. Acad. Sci. USA, 104, 7821-7826.
[Lee 2007] Lee, W.H.; Kim, Y.K.; Nam, K.H.; Priyadarshi, A.; Lee, E.H.; Kim, E.E.; Jeon, Y.H.; Cheong, C.; Hwang, K.Y. Crystal structure of the tRNA-specific adenosine deaminase from Streptococcus pyogenes (2007), Proteins, 68, 1016-1019.
[Karcher 2009] Karcher, D.; Bock, R. Identification of the chloroplast adenosine-to-inosine tRNA editing enzyme (2009), RNA, 15, 1251-1257.
[Ragone 2011] Ragone, F.L.; Spears, J.L.; Wohlgamuth-Benedum, J.M.; Kreel, N.; Papavasiliou, F.N.; Alfonzo, J.D. The C-terminal end of the Trypanosoma brucei editing deaminase plays a critical role in tRNA binding (2011), RNA, 17, 1296-1306.
[Gerber 1999] Gerber, A.P.; Keller, W. An adenosine deaminase that generates inosine at the wobble position of tRNAs (1999), Science, 286, 1146-1149.